A KEGG ortholog group

## Reactions catalysed
tRNA containing 2-thiouridine + Glycine + Folinic acid + Reduced acceptor <=> tRNA containing 5-carboxymethylaminomethyl-2-thiouridine + Tetrahydrofolate + Acceptor + H2O (R08701)

## Diseases
Combined oxidative phosphorylation deficiency (H00891)

## Functional classification
KEGG Orthology (KO) > Brite Hierarchies > Protein families: genetic information processing > Transfer RNA biogenesis
KEGG Orthology (KO) > Brite Hierarchies > Protein families: genetic information processing > Chromosome and associated proteins
Transfer RNA biogenesis > Eukaryotic type > tRNA modification factors > Other tRNA modification factors
Transfer RNA biogenesis > Prokaryotic type > tRNA modification factors > Other tRNA modification factors
Chromosome and associated proteins > Prokaryotic type > Chromosome partitioning proteins > Other chromosome partitioning proteins

This ortholog is tRNA uridine 5-carboxymethylaminomethyl modification enzyme.
KEGG ortholog K03495
Symbol: gidA, mnmG, MTO1

## Genes in model organisms
Homo sapiens (human): MTO1
Mus musculus (house mouse): Mto1
Drosophila melanogaster (fruit fly): CG4610
Caenorhabditis elegans (nematode): mtcu-2
Saccharomyces cerevisiae (budding yeast): MTO1
Arabidopsis thaliana (thale cress): AT2G13440
Escherichia coli K-12 MG1655: mnmG
Bacillus subtilis subsp. subtilis 168: gidA
Rattus norvegicus (rat): Mto1
Danio rerio (zebrafish): mto1
Schizosaccharomyces pombe (fission yeast): ips1
Oryza sativa japonica (Japanese rice): 4325242
Pseudomonas aeruginosa PAO1: gidA
Synechocystis sp. PCC 6803: gidA

## Cross-references
COG: COG0445

## References
Bregeon D et al. Translational misreading: a tRNA modification counteracts a +2 ribosomal frameshift. Genes Dev 15:2295-306 (2001) doi:10.1101/gad.207701
Li X et al. Isolation and characterization of the putative nuclear modifier gene MTO1 involved in the pathogenesis of deafness-associated mitochondrial 12 S rRNA A1555G mutation. J Biol Chem 277:27256-64 (2002) doi:10.1074/jbc.M203267200
